Kinetic measurements of one enzymatic reaction
Arabidopsis thaliana: homocysteine S-methyltransferase (EC 2.1.1.10).
  - forward direction; recombinant; pH 7.5, 30 °C; Vmax 8.34e-07 mol s^-1 g^-1, concentration(L-Homocysteine) 0 to 0.002 M, Km(L-Homocysteine) 7.7e-05 M, concentration(S-Adenosyl-L-methionine) 0.0002 M
  - forward direction; recombinant; pH 7.5, 30 °C; concentration(S-Adenosyl-L-methionine) 0 to 0.0002 M, Km(S-Adenosyl-L-methionine) 0.000225 M, Vmax 1.412e-07 mol s^-1 g^-1, concentration(L-Homocysteine) 0.002 M
  - forward direction; recombinant; pH 7.5, 25 °C; Km(L-Homocysteine) 3e-05 M, concentration(L-Homocysteine) 0.002 M, Km(S-Adenosyl-L-methionine) 0.00176 M
Arabidopsis thaliana: homocysteine S-methyltransferase (EC 2.1.1.10), HMT-2 (Q9M1W4). Source: Characterization and functional expression of cDNAs encoding methionine-sensitive and -insensitive homocysteine S-methyltransferases from Arabidopsis (PMID 10747987).
  - forward direction; tissue leaf; recombinant; pH 7.5, 30 °C; concentration(L-Homocysteine) 0 to 0.002 M, Km(L-Homocysteine) 3.5e-05 M, Vmax 1.412e-07 mol s^-1 g^-1, concentration(S-Adenosyl-L-methionine) 0.0002 M
Arabidopsis thaliana: homocysteine S-methyltransferase (EC 2.1.1.10), HMT-1 (Q9SDL7). Source: Characterization and functional expression of cDNAs encoding methionine-sensitive and -insensitive homocysteine S-methyltransferases from Arabidopsis (PMID 10747987).
  - forward direction; tissue leaf; recombinant; pH 7.5, 30 °C; concentration(S-Adenosyl-L-methionine) 0 to 0.0002 M, Vmax 8.34e-07 mol s^-1 g^-1, concentration(L-Homocysteine) 0.002 M, Km(S-Adenosyl-L-methionine) 0.00195 M
Escherichia coli: homocysteine S-methyltransferase (EC 2.1.1.10), mmuM (Q47690). Source: A family of S-methylmethionine-dependent thiol/selenol methyltransferases. Role in selenium tolerance and evolutionary relation (PMID 10026151).
  - forward direction; recombinant; pH 6.5, 30 °C; kcat/Km(L-Homocysteine) 8500 M^-1 s^-1, Km(L-Homocysteine) 4.5e-05 M, concentration(L-Homocysteine) 0 to 0.001 M, kcat 0.38 s^-1

Reaction: S-Adenosyl-L-methionine + L-Homocysteine <-> L-Methionine + S-Adenosyl-L-homocysteine (SABIO-RK)
Pathways: Biosynthesis of secondary metabolites; Cysteine and methionine metabolism; Metabolic pathways
KEGG Reaction: R00650
MetaNetX Reaction: MNXR100577
Rhea Reaction: 21823
MetaCyc Reaction: HOMOCYSTEINE-S-METHYLTRANSFERASE-RXN